Candidate Homo sapiens genes, from OCR of the figure and alias matching: FUT1, CD4, HYCC1, CD8A, CD8B, MMP2, GRAP2, ATP5F1A, PLA2G2A

Caption: Enveloped (HCV, HBV) and non-enveloped hepatitis (HAV, HEV) viruses infect primarily hepatocytes. The non-enveloped viruses may potentially use the exosomal biogenesis pathway for egress, producing quasi-enveloped virions (bottom-right circle). All hepatitis viruses can exploit exosomes to egress and transfer their genetic material, together with viral proteins involved in replication, into permissive cells, as the exosomes grant them invisibility from host neutralising antibodies (top-right circle). However, if the host mounts efficient immune responses, as in the case of HAV and HEV, the viruses are cleared at the acute phase of infection (dashed red arrow). For viruses that achieve persistence, such as HCV and HBV, exosomes may be used for independent or consecutive (red arrow on the left) deregulation of the innate (top circle) and adaptive immune responses (bottom-left circle), leading to sustained immune evasion, immunotolerance, and immunosuppression. The exosomal cargo consists of immunoregulatory proteins, lipids, enzymes, and small RNAs (truncated cone) and may exert its immunoregulatory capacity on all immune cells, down-regulating antiviral responses whilst up-regulating tolerance. Eventually, constant immune response dysfunction, together with misdirected signalling and deregulated cellular homeostasis, lead to initiation of liver fibrosis and promote malignant transformation and HCC development (top-left circle). Key: Mono: monocytes; Mφ: macrophages; CD4+/CD8+ T: T-cells; red arrows: inhibitory action; green arrows: inducing action.
Paper: Hepatitis Viruses Control Host Immune Responses by Modifying the Exosomal Biogenesis Pathway and Cargo. Eirini Karamichali, et al. Int J Mol Sci. 2022 Sep;23(18):10862. PMC9505460, F2
Pathway figure: Hepatitis Viruses Control Host Immune Responses by Modifying the Exosomal Biogenesis Pathway and Cargo
